EC 1.2.1.104: pyruvate dehydrogenase system (BRENDA) (part 3 of 5)

Contreras Ndel, P.; Vasquez, C.C. Tellurite-induced carbonylation of the Escherichia coli pyruvate dehydrogenase multienzyme complex (2010), Arch. Microbiol., 192, 969-973.
Organisms: Escherichia coli, Escherichia coli BW25113
Natural substrates and products: the PDH complex irreversibly decarboxylates pyruvate to acetylCoA (PDH activity) in a reaction that involves the participation of the three enzymes forming the PDH complex: AceE (pyruvate decarboxylase), AceF (dihydrolipoil acetyltransferase) and Lpd (dihydrolipoil dehydrogenase) [Escherichia coli, Escherichia coli BW25113]
Substrates and products: pyruvate + CoA + NAD+ => acetyl-CoA + CO2 + NADH [Escherichia coli, Escherichia coli BW25113]
Cofactors: NAD+ [Escherichia coli]; thiamine diphosphate [Escherichia coli]
Inhibitors (-): tellurite (pyruvate dehydrogenase activity decreases by 81% after tellurite treatment (0.0005 mg/ml for 30 min)) [Escherichia coli]
Oxidation stability: pyruvate dehydrogenase activity decreases by 88% after H2O2 treatment (2.5 mM for 30 min) [Escherichia coli]
Purification: Ni2+-Sepharose column chromatography [Escherichia coli]
Names used: PDH complex [Escherichia coli]; pyruvate dehydrogenase complex (the complex displays two distinct enzymatic activities: pyruvate dehydrogenase and tellurite reductase) [Escherichia coli]

Hong, W.K.; Kim, C.H.; Heo, S.Y.; Luo, L.H.; Oh, B.R.; Seo, J.W. Enhanced production of ethanol from glycerol by engineered Hansenula polymorpha expressing pyruvate decarboxylase and aldehyde dehydrogenase genes from Zymomonas mobilis (2010), Biotechnol. Lett., 32, 1077-1082.
Organisms: Zymomonas mobilis, Zymomonas mobilis ZM4
Natural substrates and products: pyruvate + CoA + NAD+ -> acetyl-CoA + CO2 + NADH [Zymomonas mobilis, Zymomonas mobilis ZM4]
Cofactors: NAD+ [Zymomonas mobilis]
Cloning: expressed in Hansenula polymorpha strain DL1-L [Zymomonas mobilis]
Names used: PDC [Zymomonas mobilis]

Zhou, Q.; Lam, P.Y.; Han, D.; Cadenas, E. Activation of c-Jun-N-terminal kinase and decline of mitochondrial pyruvate dehydrogenase activity during brain aging (2009), FEBS Lett., 583, 1132-1140.
Organisms: Rattus norvegicus
Substrates and products: pyruvate + CoA + NAD+ -> acetyl-CoA + CO2 + NADH
Cofactors: NAD+; thiamine diphosphate
Localisation: mitochondrion
Source tissue: brain
Post-translational modification: phosphoprotein (brain aging is associated with a decrease of pyruvate dehydrogenase activity upon phosphorylation of the E1alpha subunit. Decreases in activity of about 25% and about 45% are found in mitochondria from 14- and 24-months old rats, respectively. The pyruvate dehydrogenase kinase-2-dependent inhibition of PDH activity amounts to about 20%, 43%, and 49% at 6, 14, and 24 months of age, respectively)
Names used: PDH

Patel, M.S.; Korotchkina, L.G.; Sidhu, S. Interaction of E1 and E3 components with the core proteins of the human pyruvate dehydrogenase complex (2009), J. Mol. Catal. B, 61, 2-6.
Organisms: Homo sapiens
Natural substrates and products: the pyruvate dehydrogenase complex consists of multiple copies of several components: pyruvate dehydrogenase (E1), dihydrolipoamide acetyltransferase (E2), dihydrolipoamide dehydrogenase (E3), E3-binding protein (BP), and specific kinases and phosphatases
Substrates and products: pyruvate + CoA + NAD+ -> acetyl-CoA + CO2 + NADH; pyruvate + CoA + oxidized 2,6-dichlorophenolindophenol -> acetyl-CoA + CO2 + reduced 2,6-dichlorophenolindophenol
Cofactors: NAD+; thiamine diphosphate
Variants: D289A (the mutant does not have any detectable activity in PDC assay while its activity in thedecarboxylation reaction measured by 2,6-dichlorophenolindophenol assay does not significantly change); D289N (the mutant does not demonstrate any change in the 2,6-dichlorophenolindophenol assay but its activity is reduced to 67% in PDC assay); E229A (the mutant does not show any significant changes compared with the wild type subunit E1 activity); E229Q (the mutant does not show any significant changes compared with the wild type subunit E1 activity); E232A (the mutant does not show any significant changes compared with the wild type subunit E1 activity); E232Q (the mutant does not show any significant changes compared with the wild type subunit E1 activity); E234A (the mutant does not show any significant changes compared with the wild type subunit E1 activity); E234Q (the mutant does not show any significant changes compared with the wild type subunit E1 activity); I329A (the mutant shows reductions in activities in both the 2,6-dichlorophenolindophenol and PDC assays); I329del (the mutant shows reductions in activities in both the 2,6-dichlorophenolindophenol and PDC assays)
Names used: PDC; PDH; pyruvate dehydrogenase complex

Pei, Y.; Tarun, A.S.; Vaughan, A.M.; Herman, R.W.; Soliman, J.M.; Erickson-Wayman, A.; Kappe, S.H. Plasmodium pyruvate dehydrogenase activity is only essential for the parasites progression from liver infection to blood infection (2010), Mol. Microbiol., 75, 957-971.
Organisms: Plasmodium yoelii
Natural substrates and products: pyruvate + CoA + NAD+ -> acetyl-CoA + CO2 + NADH
Cofactors: NAD+
Function: malfunction (deletion of the E1a or E3 subunit genes of Plasmodium yoelii PDH causes no defect in blood stage development, mosquito stage development or early liver stage development. However, the gene deletions completely block the ability of the e1alpha- and e3-deficient parasites to form exo-erythrocytic merozoites during late liver stage development, thus preventing the initiation of a blood stage infection); physiological function (Plasmodium pyruvate dehydrogenase activity is only essential for the parasites progression from liver infection to blood infection. The sole role of PDH is to provide acetyl-CoA for FAS II. PDH subunits E1a and E3 subunits are not essential for either blood stage or mosquito stage development but are essential for late liver stage development)
Localisation: apicoplast (the PDH E1a and E3 subunits colocalize with the FAS II enzyme FabI in the apicoplast of liver stages but are not significantly expressed in blood stages)
Names used: PDH

Xing, G.; Ren, M.; Watson, W.A.; O’Neill, J.T.; Verma, A. Traumatic brain injury-induced expression and phosphorylation of pyruvate dehydrogenase: a mechanism of dysregulated glucose metabolism (2009), Neurosci. Lett., 454, 38-42.
Organisms: Rattus norvegicus
Natural substrates and products: pyruvate + CoA + NAD+ -> acetyl-CoA + CO2 + NADH
Cofactors: NAD+; thiamine diphosphate
Function: physiological function (pyruvate dehydrogenase is the rate-limiting enzyme coupling cytosolic glycolysis to mitochondrial citric acid cycle, and plays a critical role in maintaining homeostasis of brain glucose metabolism)
Expression: down-regulated (PDHE1alpha1 protein and phosphorylation level decrease significantly ipsilateral to controlled cortical impact and contralateral to controlled cortical impact at 4 h, 24 h, 3- and 7-day post-controlled cortical impact, respectively); up-regulated (there is a moderate increase of PDHE1alpha1 mRNA in ipsilateral CCI and contralateral controlled cortical impact (1.2-1.6fold) at 4 h and 24 h post-controlled cortical impact. PDHE1alpha1 mRNA increases moderately (1.4fold) in the craniotomy group at 4 h, 24 h and 7-day post-surgery)
Source tissue: brain
Post-translational modification: phosphoprotein (PDH activity is inhibited by the phosphorylation of its E1alpha1 subunit)
Names used: PDH; PDHE1alpha1 (subunit)

Kannuchamy, S.; Mukund, N.; Saleena, L.M. Genetic engineering of Clostridium thermocellum DSM1313 for enhanced ethanol production (2016), BMC Biotechnol., 16, 34.
Organisms: Zymomonas mobilis
Protein: D9J047
Cofactors: NADH
Cloning: expression in Clostridium thermocellum DSM 1313
Application: synthesis (expression of pyruvate decarboxylase and alcohol dehydrogenase in Clostridium thermocellum DSM 1313. Though both enzymes are functional in Clostridium thermocellum, the presence of alcohol dehydrogenase severely limits the growth of the recombinant strains, irrespective of the presence or absence of the pyruvate decarboxylase gene. The recombinant strain expressing pyruvate decarboxylase shows two-fold increase in pyruvate carboxylase activity and ethanol production when compared with the wild type strain)

Cripps, R.E.; Eley, K.; Leak, D.J.; Rudd, B.; Taylor, M.; Todd, M.; Boakes, S.; Martin, S.; Atkinson, T. Metabolic engineering of Geobacillus thermoglucosidasius for high yield ethanol production (2009), Metab. Eng., 11, 398-408.
Organisms: Parageobacillus thermoglucosidasius, Parageobacillus thermoglucosidasius NCIMB 11955
Application: synthesis (metabolic engineering of Geobacillus thermoglucosidasius to divert the fermentative carbon flux from a mixed acid pathway to one in which ethanol becomes the major product, involving elimination of the lactate dehydrogenase and pyruvate formate lyase pathways by disruption of the ldh and pflB genes, respectively, and upregulation of expression of pyruvate dehydrogenase. Pyruvate dehydrogenase is active under anaerobic conditions, but expressed suboptimally for a role as the primary fermentation pathway. Strains with all three modifications form ethanol efficiently and rapidly at temperatures in excess of 60°C in yields in excess of 90% of theoretical. The strains also efficiently ferment cellobiose and a mixed hexose and pentose feed) [Parageobacillus thermoglucosidasius]
Names used: PDHa [Parageobacillus thermoglucosidasius]

Chandrasekhar, K.; Arjunan, P.; Sax, M.; Nemeria, N.; Jordan, F.; Furey, W. Active-site changes in the pyruvate dehydrogenase multienzyme complex E1 apoenzyme component from Escherichia coli observed at 2.32 A resolution (2006), Acta Crystallogr. Sect. D, 62, 1382-1386 .
Organisms: Escherichia coli
Protein: aceE (P0AFG8) (E1 component AceE, cf. EC 1.2.4.1)
Crystal structure: component E1 without cofactors thiamine diphosphate and Mg2+, at 2.32 A resolution. Water molecules may form a hydrogen-bonded linkage between residues Glu571 and Val192, which normally make conserved interactions with the thiamine diphosphate cofactor. A histidine side chain that normally forms hydrogen bonds to thiamine diphosphate is disordered in its absence and partially occupies two sites. No disorder/order loop transformations are evident in the apo-E1 component relative to the holo-E1 enzyme

Buchholz, J.; Schwentner, A.; Brunnenkan, B.; Gabris, C.; Grimm, S.; Gerstmeir, R.; Takors, R.; Eikmanns, B.J.; Blombach, B. Platform engineering of Corynebacterium glutamicum with reduced pyruvate dehydrogenase complex activity for improved production of L-lysine, L-valine, and 2-ketoisovalerate (2013), Appl. Environ. Microbiol., 79, 5566-5575 .
Organisms: Corynebacterium glutamicum
Protein: aceE (Q8NNF6) (Q8NNF6 i.e. E1 component AceE, cf. EC 1.2.4.1)
Application: synthesis (exchange of the native Corynebacterium glutamicum promoter of the AceE gene, with mutated DapA promoter variants leads to a series of strains with gradually reduced growth rates and pyruvate dehydrogenase complex activities. Upon overexpression of the L-valine biosynthetic genes IlvBNCE, all strains produce L-valine. Additional deletion of the Pqo and Ppc genes, encoding pyruvate:quinone oxidoreductase and phosphoenolpyruvate carboxylase enables production of up to 738mM (i.e., 86.5 g/liter). Inactivation of the transaminase B gene (IlvE) and overexpression of IlvBNCD instead of ilvBNCE transform the L-valine-producing strain into a 2-ketoisovalerate producer, excreting up to 303mM (35 g/liter) 2-ketoisovalerate. The replacement of the AceE promoter by the DapA-A16 promoter improves the production by 100% and 44%, respectively)
Names used: aceE

Jeng, J.; Huh, T.L.; Song, B.J. Production of an enzymatically active E1 component of human pyruvate dehydrogenase complex in Escherichia coli supporting role of E1 beta subunit in E1 activity (1994), Biochem. Biophys. Res. Commun., 203, 225-230 .
Organisms: Homo sapiens
Protein: PDHA1 (P08559), PDHB (P11177) (P08559 i.e. pyruvate dehydrogenase E1 component subunit alpha, P11177 i.e. pyruvate dehydrogenase E1 component subunit beta)
Localisation: mitochondrion
Source tissue: liver
Application: synthesis (coexpression of pyruvate dehydrogenase (PDH) E1 alpha and E1 beta subunits in Escherichia coli leads to fully active E1 protein. The production of E1 alpha alone results in a catalytically inactive protein. The PDH E1 protein produced in Escherichia coli is capable of being phosphorylated by PDH-specific kinase)
Names used: PdhA1; PdhH

Park, Y.H.; Patel, M.S. Characterization of interactions of dihydrolipoamide dehydrogenase with its binding protein in the human pyruvate dehydrogenase complex (2010), Biochem. Biophys. Res. Commun., 395, 416-419 .
Organisms: Homo sapiens
Protein: DLD (P09622) (P09622 i.e. E3 subunit, dihydrolipoyl dehydrogenase, cf. EC 1.8.1.4)
Variants: D413A substitutions has no large effects on E3 activity when measured in its free form. However, when reconstituted in the complex, the pyruvate dehydrogenase activity is reduced to 18%. The binding affinities of the mutant to the the di-domain of the E3-binding protein are severely reduced; Y438A substitutions has no large effects on E3 activity when measured in its free form. However, when reconstituted in the complex, the pyruvate dehydrogenase activity is reduced to 9%. The binding affinities of the mutant to the the di-domain of the E3-binding protein are severely reduced and binding of is accompanied by an unfavorable enthalpy change and a large positive entropy change; Y438H substitutions has no large effects on E3 activity when measured in its free form. However, when reconstituted in the complex, the pyruvate dehydrogenase activity is reduced to 20%. The binding affinities of the mutant to the the di-domain of the E3-binding protein are severely reduced
Names used: DLD

Matuda, S.; Nakano, K.; Saheki, T. Characterization and immunochemistry of pyruvate dehydrogenase complex of Ascaris muscle (1986), Biochem. Int., 13, 599-608 .
Organisms: Ascaris suum
Subunits: lipoamide dehydrogenase and two unknown polypeptides bind tightly to complex; multimer (x *42000 and x * 37000, alpha- and beta-subunits of pyruvate dehydrogenase, respectively, x * 76000, lipoate acetyltransferase, and x * 56000, lipoamide dehydrogenase. Two unknown polypeptides of 46000 and 41000 are additionally detected)

Henderson, C.E.; Perham, R.N. Purificaton of the pyruvate dehydrogenase multienzyme complex of Bacillus stearothermophilus and resolution of its four component polypeptides (1980), Biochem. J., 189, 161-172 .
Organisms: Geobacillus stearothermophilus
Specific activity: 2.4 µmol/min/mg (30°C, pH not specified in the publication)
Subunits: multimer (x * 57000, x * 54000, x * 42000 and x * 36000, respectively, SDS-PAGE. The empirical unit must be repeated at least 50 times to make up the assembled complex)
Purification: The enzyme complex is resolved into its constituent proteins by means of gel filtration on Sepharose CL-6B in the presence of 2 M-KI, followed by chromatography on hydroxyapatite in the presence of 8 M urea. These harsh conditions are necessary to cause suitable dissociation of the enzyme complex

Millar, A.; Knorpp, C.; Leaver, C.; Hill, S. Plant mitochondrial pyruvate dehydrogenase complex Purification and identification of catalytic components in potato (1998), Biochem. J., 334, 571-576 .
Organisms: Solanum tuberosum
Protein: P52903, P80503 (P52903 i.e. E1 component subunit alpha, P80503 i.e. dihydrolipoyl dehydrogenase, cf. EC 1.8.1.4)
Substrates and products: pyruvate + CoA + NAD+ -> acetyl-CoA + CO2 + NADH
Inhibitors (-): acetyl-CoA (competitive); NADH (competitive)
Ki: 0.024 mM for NADH (pH 7.5, 25°C); 0.079 mM for acetyl-CoA (pH 7.5, 25°C)
KM: 0.029 mM for CoA (pH 7.5, 25°C); 0.062 mM for pyruvate (pH 7.5, 25°C); 0.27 mM for NAD+ (pH 7.5, 25°C)
Specific activity: 5.6 µmol/min/mg (pH 7.5, 25°C)
Localisation: mitochondrion
Subunits: multimer (x * 78000, i.e. dihydrolipoamide transacetylase (E2) subunit, x * 60000, x * 58000, i.e. dihydrolipoamide dehydrogenase (E3) subunit, x * 55000, x * 43000 and x * 41000, i.e. alpha-subunits of pyruvate dehydrogenase, and x * 37000, i.e. beta-subunit of pyruvate dehydrogenase (E1), respectively, SDS-PAGE)

Guo, J.; Hezaveh, S.; Tatur, J.; Zeng, A.P.; Jandt, U. Reengineering of the human pyruvate dehydrogenase complex from disintegration to highly active agglomerates (2017), Biochem. J., 474, 865-875 .
Organisms: Homo sapiens
Protein: PDHA1 (P08559), PDHB (P11177), PDHX (O00330), DLAT (P10515), DLD (P09622) (P08559 i.e. subunit PdhA1, cf. EC 1.2.4.1, P11177 i.e. subunit PdhB1, cf. EC 1.2.4.1, O00330 i.e. subunit PdhX, P10515 i.e. subunit DlaT, cf. EC 2.3.1.12, P09622 i.e. subunit Dld, cf. EC 1.8.1.4, respectively)
Function: physiological function (disintegration of the pyruvate dehydrogenase complex core via double truncations (eight residues from E2 and seven residues from E3 binding protein PdhX) leads to the formation of highly active (approximately 70% of wild-type) unordered clusters or agglomerates and inactive nonagglomerated species (hexamer/trimer). After additional deletion of N-terminal swinging arms, the C-terminal truncations also cause the formation of agglomerates of minimized E2/E3 binding protein complexes)
Subunits: multimer (x * 70000, E2 subunit, x * 55000, E3 subunit, SDS-PAGE)

Stevenson, K.; Hale, G.; Perham, R. Inhibition of pyruvate dehydrogenase multienzyme complex from Escherichia coli with mono- and bifunctional arsenoxides (1978), Biochemistry, 17, 2189-2192 .
Organisms: Escherichia coli
Protein: aceF (P06959) (P06959 i.e. dihydrolipoyllysine-residue acetyltransferase component)
Inhibitors (-): 4-aminophenyl arsenoxide 0.1 mM, 92% loss of activity in presence of pyruvate and CoA. Controls lacking pyruvate and/or coenzyme A, but containing H2NPhAsO, retain nearly all their pyruvate dehydrogenase complex activity. The arsenoxide forms a stable cyclic dithiolarsinite with reduced lipoic acid on E2 which is generated by pyruvate and coenzyme A according. Pyruvate dehydrogenase complex activity can be recovered to 78% within 2 min following the addition of 2,3-dithiopropanol; bromoacetylaniline arsenoxide BrCH2CONHPhAsO, 0.1 mM, 100% loss of activity in presence of pyruvate and CoA. The initial reaction of the bifunctional reagent occurs on E2 via the R-AsO moiety and results in the rapid loss in pyruvate dehydrogenase complex activity. Addition of 2,3-dithiopropanol fails to regenerate the complex activity and E3 activity
Names used: AceF

Akiyama, S.K.; Hammes, G.G. Elementary steps in the reaction mechanism of the pyruvate dehydrogenase multienzyme complex from Escherichia coli kinetics of acetylation and deacetylation (1980), Biochemistry, 19, 4208-4213 .
Organisms: Escherichia coli
Function: physiological function (the time course for acetylation can be analyzed in terms of two kinetic processes. At long times 10 nmol of acetyl groups is incorporated per mg of enzyme complex. The slower process is much too slow to be of catalytic significance. The rate constant for the faster process is not dependent on enzyme concentration and reaches a limiting value of 40-65 per s at high pyruvate concentrations. The minimum molar turnover number of the enzyme complex is 420 per s (17.5 per s per pyruvate decarboxylase). The acetylated lipoic acids are deacetylated by coenzyme A at a rate much faster than that of acetylation. Complete deacetylation is obtained only if the deacetylation is carried out within seconds of the acetylation)

Park, Y.H.; Wei, W.; Zhou, L.; Nemeria, N.; Jordan, F. Amino-terminal residues 1-45 of the Escherichia coli pyruvate dehydrogenase complex E1 subunit interact with the E2 subunit and are required for activity of the complex but not for reductive acetylation of the E2 subunit (2004), Biochemistry, 43, 14037-14046 .
Organisms: Escherichia coli
Protein: aceE (P0AFG8) (and P06959 and P0A9P0 P0AFG8 i.e. component E1/AceE, cf. EC 1.2.4.1, P06959 i.e. component E2/AceF, cf. EC 2.3.1.12, P0A9P0 i.e. component E3/LpdA, cf. EC 1.8.1.4)
Function: physiological function there are at least two loci of interaction between the E1 and E2 subunits: the thiamin diphosphate-bound substrate on E1 and the lipoylamide of E2, as reflected by the ability to reductively acetylate the latter and amino terminal residues 1-45 of E1 with regions of E2
Variants: D15A variant is neither able to form a complex with the E2 component, nor to produce NADH in the overall assay; D7A variant is neither able to form a complex with the E2 component, nor to produce NADH in the overall assay; D9A variant is neither able to form a complex with the E2 component, nor to produce NADH in the overall assay; E12D variant is neither able to form a complex with the E2 component, nor to produce NADH in the overall assay; E12Q variant is neither able to form a complex with the E2 component, nor to produce NADH in the overall assay; I11A variant is able to form a complex with the E2 component, and produce NADH in the overall assay; construction of deletion mutants of the E1 pyruvate dehydrogenase component lacking amino acids 6-15, 16-25, 26-35, 36-45, and 46-55, along with single-site substitutions at Asp7, Asp9, Pro10, Ile11, Glu12, Thr13, Arg14, and Asp15. The decarboxylation of pyruvate and the ability of PDHc-E1 to dimerize are not affected by any of the deletions or substitutions. Deletion mutant 46-55 and the Pro10Ala, Ile11Ala, and Thr13Ala variants are able to form a complex with the E2 component, and produce NADH in the overall assay, deletion mutants 16-25, 26-35, and 36-45 and the Asp7Ala, Asp9Ala, Glu12Gln, Glu12Asp, Arg14Ala, and Asp15Ala variants fail in both. All constructs can carry out reductive acetylation of the Escherichia coli lipoyl domain and reductively acetylate the Escherichia coli E2 component Escherichia coli; P10A variant is able to form a complex with the E2 component, and produce NADH in the overall assay; R14A variant is neither able to form a complex with the E2 component, nor to produce NADH in the overall assay; T13A variant is able to form a complex with the E2 component, and produce NADH in the overall assay
Names used: aceE; AceF

Seifert, F.; Golbik, R.; Brauer, J.; Lilie, H.; Schroeder-Tittmann, K.; Hinze, E.; Korotchkina, L.G.; Patel, M.S.; Tittmann, K. Direct kinetic evidence for half-of-the-sites reactivity in the E1 component of the human pyruvate dehydrogenase multienzyme complex through alternating sites cofactor activation (2006), Biochemistry, 45, 12775-12785 .
Organisms: Homo sapiens
Protein: PDHA1 (P08559), PDHB (P11177) (P08559 i.e. E1 component subunit alpha, P11177 i.e. E1 component subunit beta)
Substrates and products: pyruvate + CoA + NAD+ -> acetyl-CoA + CO2 + NADH
Cofactors: thiamine diphosphate (only one of the two thiamine molecules bound to the two active sites of the alpha2beta2 E1 component is in a chemically activated state exhibiting an apparent C2 ionization rate constant of approximately 50 per s at pH 7.6 and 30°C, whereas the thiamine in the inactive site ionizes with a rate that is at least 3 orders of magnitude smaller)
KM: 0.01 mM for pyruvate (E1 component, pH 7.6, 30°C)
kcat: 0.077 s-1 for pyruvate (E1 component, pH 7.6, 30°C)
Specific activity: 60 µmol/min/mg (E1 component, pH 7.6, 30°C)
Function: physiological function (the active centers of the alpha2beta2 E1 component are not equivalent. In the activated active site, pyruvate is rapidly bound and decarboxylated with apparent forward rate constants of covalent pyruvate binding of 2 per s and decarboxylation of the formed 2-lactylthiamine intermediate of 5 per s. In the dormant site, these steps are as slow as 0.03 per s)
Localisation: mitochondrion
Names used: PdhA1; PdhB1

Zhou, Y.; Feng, J.; He, H.; Hou, L.; Jiang, W.; Xie, D.; Feng, L.; Cai, M.; Peng, H. Design, synthesis, and potency of pyruvate dehydrogenase complex E1 inhibitors against cyanobacteria (2017), Biochemistry, 56, 6491-6502 .
Organisms: Escherichia coli
Protein: aceE (P0AFG8) (Ace, E1 component, cf. EC 1.2.4.1)
Inhibitors (-): 2-([1-[(4-amino-2-methylpyrimidin-5-yl)methyl]-5-iodo-4,5-dihydro-1H-1,2,3-triazol-4-yl]methyl)-1H-isoindole-1,3(2H)-dione (potent algaecidal activity against Synechocystis sp. PCC 6803); 3-([1-[(4-amino-2-methylpyrimidin-5-yl)methyl]-4,5-dihydro-1H-1,2,3-triazol-4-yl]methyl)-5-chloroquinazolin-4(3H)-one; 3-([1-[(4-amino-2-methylpyrimidin-5-yl)methyl]-4,5-dihydro-1H-1,2,3-triazol-4-yl]methyl)-6-bromoquinazolin-4(3H)-one; 3-([1-[(4-amino-2-methylpyrimidin-5-yl)methyl]-5-iodo-4,5-dihydro-1H-1,2,3-triazol-4-yl]methyl)-6-bromoquinazolin-4(3H)-one (potent algaecidal activity against Synechocystis sp. PCC 6803); 3-([1-[(4-amino-2-methylpyrimidin-5-yl)methyl]-5-iodo-4,5-dihydro-1H-1,2,3-triazol-4-yl]methyl)-6-chloro-1,2,3-benzotriazin-4(3H)-one
IC50: 0.00212 mM for 3-([1-[(4-amino-2-methylpyrimidin-5-yl)methyl]-4,5-dihydro-1H-1,2,3-triazol-4-yl]methyl)-5-chloroquinazolin-4(3H)-one (pH 6.4, 37°C); 0.00362 mM for 3-([1-[(4-amino-2-methylpyrimidin-5-yl)methyl]-5-iodo-4,5-dihydro-1H-1,2,3-triazol-4-yl]methyl)-6-chloro-1,2,3-benzotriazin-4(3H)-one (pH 6.4, 37°C); 0.0043 mM for 3-([1-[(4-amino-2-methylpyrimidin-5-yl)methyl]-4,5-dihydro-1H-1,2,3-triazol-4-yl]methyl)-6-bromoquinazolin-4(3H)-one (pH 6.4, 37°C); 0.0059 mM for 2-([1-[(4-amino-2-methylpyrimidin-5-yl)methyl]-5-iodo-4,5-dihydro-1H-1,2,3-triazol-4-yl]methyl)-1H-isoindole-1,3(2H)-dione (pH 6.4, 37°C); 8.21 mM for 3-([1-[(4-amino-2-methylpyrimidin-5-yl)methyl]-5-iodo-4,5-dihydro-1H-1,2,3-triazol-4-yl]methyl)-6-bromoquinazolin-4(3H)-one (pH 6.4, 37°C)
Crystal structure: molecular docking of inhibitors and crystallization in complex with inhibitor 3-([1-[(4-amino-2-methylpyrimidin-5-yl)methyl]-4,5-dihydro-1H-1,2,3-triazol-4-yl]methyl)-6-bromoquinazolin-4(3H)-one

Ghosh, R.; Guest, J.R.; Jeyaseelan, K. Regulatory properties of the pyruvate dehydrogenase complex of Pseudomonas aeruginosa (1981), Biochim. Biophys. Acta, 658, 232-237 .
Organisms: Pseudomonas aeruginosa
Inhibitors (-): NADH (mixed type inhibition)
Function: physiological function (all the substrates, pyruvate, CoA and NAD+, exhibit cooperative klnetics towards the native enzyme complex. the calculated Hill coefficient for pyruvate is 1.34)

Seckler, R.; Binder, R.; Bisswanger, H. Purification and properties of the pyruvate dehydrogenase complex from Salmonella typhimurium and formation of hybrids with the enzyme complex from Escherichia coli (1982), Biochim. Biophys. Acta, 705, 210-217 .
Organisms: Salmonella enterica subsp. enterica serovar Typhimurium
Natural substrates and products: pyruvate + CoA + NAD+ -> acetyl-CoA + CO2 + NADH
Cofactors: thiamine diphosphate
KM: 0.0006 mM for pyruvate (cooperativity is observed, Hill coefficient is 1.6, pH 7.6, 37°C)
Specific activity: 41 µmol/min/mg (pH 7.6, 37°C)
Function: physiological function (complete cross-reactivity is found with antibodies directed against the pyruvate dehydrogenase complex from Escherichia coli and electron micrographs of both enzyme complexes reveal identical structures)
Subunits: multimer (x * 100000, pyruvate dehydrogenase, x * 87000, dihydrolipoamide transacetylase (acetyl-CoA:dihydrolipoamide S-acetyltransferase, EC 2.3.1.12), and x * 56000, dihydrolipoamide dehydrogenase (NADH:lipoamide oxidoreductase, EC 1.6.4.3) components, respectively, SDS-PAGE)

Mareck, A.; Bessam, H.; Delattre, P.; Foucher, B. Purification of the 2-oxoglutarate dehydrogenase and pyruvate dehydrogenase complexes of Neurospora crassa mitochondria (1986), Biochimie, 68, 1175-1180 .
Organisms: Neurospora crassa
Substrates and products: pyruvate + CoA + NAD+ -> acetyl-CoA + CO2 + NADH
KM: 0.32 mM for pyruvate (pH 7.4, 30°C)
Localisation: mitochondrion
Subunits: multimer (x * 160000, x * 57600, x * 55600, x * 52500, x * 37100, SDS-PAGE)
Purification: purification procedure for the 2-oxoglutarate dehydrogenase and the pyruvate dehydrogenase complexes from mitochondria. After fractionated precipitations with polyethylene glycol, elimination of thiol proteins, and gel-filtration chromatography, the resulting preparations contain both activities. Covalent chromatography on thiol-activated Sepharose CL-4B allows the specific binding of the 2-oxoglutarate dehydrogenase complex activity in the presence of 2-oxoglutarate, the pyruvate dehydrogenase complex activity is retained in the presence of pyruvate

He, J.B.; He, H.F.; Zhao, L.L.; Zhang, L.; You, G.Y.; Feng, L.L.; Wan, J.; He, H.W. Synthesis and antifungal activity of 5-iodo-1,4-disubstituted-1,2,3-triazole derivatives as pyruvate dehydrogenase complex E1 inhibitors (2015), Bioorg. Med. Chem., 23, 1395-1401 .
Organisms: Escherichia coli
Substrates and products: pyruvate + CoA + oxidized 2,6-dichlorophenolindophenol -> acetyl-CoA + CO2 + reduced 2,6-dichlorophenolindophenol
Inhibitors (-): 4-((1-((4-amino-2-methylpyrimidin-5-yl)methyl)-5-iodo-1H-1,2,3-triazol-4-yl)methoxy)benzonitrile (exhibits very good enzyme-selective inhibition of PDH-E1 between pig heart and Escherichia coli and activity against Rhizoctonia solani and Botrytis cinerea even at 12.5 lg/ml); 5-((4-((4-bromophenoxy)methyl)-5-iodo-1H-1,2,3-triazol-1-yl)methyl)-2-methylpyrimidin-4-amine (exhibits activity against Rhizoctonia solani and Botrytis cinerea even at 12.5 lg/ml); 5-((4-((4-chloro-3-methylphenoxy)methyl)-5-iodo-1H-1,2,3-triazol-1-yl)methyl)-2-methylpyrimidin-4-amine; 5-((4-((4-chlorophenoxy)methyl)-5-iodo-1H-1,2,3-triazol-1-yl)methyl)-2-methylpyrimidin-4-amine (exhibits activity against Rhizoctonia solani even at 12.5 lg/ml and almost 5.5 times more inhibitory potency against Botryttis cinerea than pyrimethanil)
IC50: 0.0042 mM for 5-((4-((4-bromophenoxy)methyl)-5-iodo-1H-1,2,3-triazol-1-yl)methyl)-2-methylpyrimidin-4-amine (isolated E1 component, pH 6.5, 37°C); 0.0051 mM for 5-((4-((4-chloro-3-methylphenoxy)methyl)-5-iodo-1H-1,2,3-triazol-1-yl)methyl)-2-methylpyrimidin-4-amine (isolated E1 component, pH 6.5, 37°C); 0.0101 mM for 4-((1-((4-amino-2-methylpyrimidin-5-yl)methyl)-5-iodo-1H-1,2,3-triazol-4-yl)methoxy)benzonitrile (isolated E1 component, pH 6.5, 37°C); 0.0118 mM for 5-((4-((4-chlorophenoxy)methyl)-5-iodo-1H-1,2,3-triazol-1-yl)methyl)-2-methylpyrimidin-4-amine (isolated E1 component, pH 6.5, 37°C)

Zhou, Y.; Zhang, S.; He, H.; Jiang, W.; Hou, L.; Xie, D.; Cai, M.; Peng, H.; Feng, L. Design and synthesis of highly selective pyruvate dehydrogenase complex E1 inhibitors as bactericides (2018), Bioorg. Med. Chem., 26, 84-95 .
Organisms: Escherichia coli
Protein: aceE (P0AFG8) (AceE, E1 component, cf. EC 1.2.4.1)
Inhibitors (-): N-(3-[(2E)-2-[(4-amino-2-methylpyrimidin-5-yl)methylidene]hydrazinecarbonyl]phenyl)-2-fluorobenzamide (72-92% inhibition against Xanthomonas oryzae pv. Oryzae and Ralstonia solanacearum at 100 microg/ml); N-(3-[(2E)-2-[(4-amino-2-methylpyrimidin-5-yl)methylidene]hydrazinecarbonyl]phenyl)-4-bromobenzamide (negligible inhibition against porcine pyruzvate dehydrogenase complex, 72-92% inhibition against Xanthomonas oryzae pv. Oryzae and Ralstonia solanacearum at 100 microg/ml); N-(3-[(2E)-2-[(4-amino-2-methylpyrimidin-5-yl)methylidene]hydrazinecarbonyl]phenyl)-4-fluorobenzamide (72-92% inhibition against Xanthomonas oryzae pv. Oryzae and Ralstonia solanacearum at 100 microg/ml); N-(3-[(2E)-2-[(4-amino-2-methylpyrimidin-5-yl)methylidene]hydrazinecarbonyl]phenyl)-4-methylbenzamide (negligible inhibition against porcine pyruzvate dehydrogenase complex); N-(3-[(2E)-2-[(4-amino-2-methylpyrimidin-5-yl)methylidene]hydrazinecarbonyl]phenyl)butanamide (72-92% inhibition against Xanthomonas oryzae pv. Oryzae and Ralstonia solanacearum at 100 microg/ml); N-(4-[(2E)-2-[(4-amino-2-methylpyrimidin-5-yl)methylidene]hydrazinecarbonyl]phenyl)-4-bromobenzamide (negligible inhibition against porcine pyruzvate dehydrogenase complex); N-(4-[(2E)-2-[(4-amino-2-methylpyrimidin-5-yl)methylidene]hydrazinecarbonyl]phenyl)-N'-phenylurea (negligible inhibition against porcine pyruzvate dehydrogenase complex, 72-92% inhibition against Xanthomonas oryzae pv. Oryzae and Ralstonia solanacearum at 100 microg/ml)
IC50: 0.00054 mM for N-(4-[(2E)-2-[(4-amino-2-methylpyrimidin-5-yl)methylidene]hydrazinecarbonyl]phenyl)-N'-phenylurea (pH 6.4, 37°C); 0.00062 mM for N-(4-[(2E)-2-[(4-amino-2-methylpyrimidin-5-yl)methylidene]hydrazinecarbonyl]phenyl)-4-bromobenzamide (pH 6.4, 37°C); 0.00066 mM for N-(3-[(2E)-2-[(4-amino-2-methylpyrimidin-5-yl)methylidene]hydrazinecarbonyl]phenyl)-4-bromobenzamide (pH 6.4, 37°C); 0.00191 mM for N-(3-[(2E)-2-[(4-amino-2-methylpyrimidin-5-yl)methylidene]hydrazinecarbonyl]phenyl)-4-fluorobenzamide (pH 6.4, 37°C); 0.00237 mM for N-(3-[(2E)-2-[(4-amino-2-methylpyrimidin-5-yl)methylidene]hydrazinecarbonyl]phenyl)-2-fluorobenzamide (pH 6.4, 37°C); 0.00285 mM for N-(3-[(2E)-2-[(4-amino-2-methylpyrimidin-5-yl)methylidene]hydrazinecarbonyl]phenyl)-4-methylbenzamide (pH 6.4, 37°C); 0.00469 mM for N-(3-[(2E)-2-[(4-amino-2-methylpyrimidin-5-yl)methylidene]hydrazinecarbonyl]phenyl)butanamide (pH 6.4, 37°C)
Crystal structure: molecular docking of inhibitors. The acylhydrazone and N-phenylbenzamide moieties can form stronger interactions by hydrogen bonds at the active site of the Escherichia coli pyruvated dehydrogenase complex E1 component compared with that of porcine E1